Caption: Model for the high-fidelity DNA synthesis by saPolX. The core polymerase domain, PHP domain and linker connecting these two domains are displayed in blue, orange and green colors, respectively. The schematic shows the interplay between the 5′–3′ polymerization and 3′–5′ exonuclease activities residing in polymerase and PHP domains, respectively. saPolXc incorporates either correctly paired nucleotide or mismatched nucleotide on gapped DNA substrate generated during BER pathway. The correctly filled DNA substrate is sealed by the ligase enzyme in the subsequent step. The DNA substrates with misincorporated deoxyribo-, ribo- and oxidized nucleotides are directed towards the PHP domain. The PHP domain removes these bases and redirects the gapped DNA substrate to the polymerase domain to repair it correctly.
Paper: The PHP domain of PolX from Staphylococcus aureus aids high fidelity DNA synthesis through the removal of misincorporated deoxyribo-, ribo- and oxidized nucleotides. Shilpi Nagpal, et al. Sci Rep. 2021;11:4178. PMC7893174, F14
Pathway figure: PHP domain of PolX from Staphylococcus aureus aids high fidelity DNA synthesis through the removal of misincorporated deoxyribo-, ribo- and oxidized nucleotides
